Category: DC3
Organism: Homo sapiens
Source: CellTypist, cell subtype

Members (7):
CLEC10A, CMA1, FCER1A, FCN1, IL17A, S100A9, SYCP1